Caption: BMP signaling influences cancer cell progression through canonical SMAD and non-SMAD signaling pathways. The canonical SMAD-signaling pathway functions as a stimulator for cancer progression. However, non-SMAD signaling pathways, including PI3K/AKT, MAPK, NF-κB, and JAK/STAT signaling pathways, play bidirectional roles in various cancers. BMP signaling can cause the activation and inactivation of these non-SMAD signaling pathways to promote or suppress tumor progression.
Paper: BMP signaling and its paradoxical effects in tumorigenesis and dissemination. Lijie Zhang, et al. Oncotarget. 2016 Nov 22;7(47):78206-78218. PMC5363655, F1
Pathway figure: BMP signaling and its paradoxical effects in tumorigenesis and dissemination
